A biosynthetic gene cluster
Organism: Streptomyces sp. KY5 (NCBI taxon 1958824)
Biosynthetic class: PKS, Type II aromatic (cyclases ForD, ForL, ForR)
Locus: KX859301.1
Annotation: completeness unknown, quality questionable.

Genes, in cluster order
- orf4 (AQP25545.1): NAD-dependent epimerase/dehydratase. predicted role: biosynthetic, additional
- orf3 (AQP25546.1): marR family transcriptional regulator
- orf2 (AQP25547.1): hypothetical protein
- orf1 (AQP25548.1): transposase
- forQ (AQP25549.1): decarboxylase. predicted role: biosynthetic, additional; domains PF00561, Abhydrolase_6
- forP (AQP25550.1): metallo-beta-lactamase
- forO (AQP25551.1): exodeoxyribonuclease III
- forN (AQP25552.1): acylhydrolase
- forM (AQP25553.1): methyltransferase. predicted role: biosynthetic, additional; domain order oMT
- forL (AQP25554.1): PKS cyclase. predicted role: biosynthetic, additional
- forK (AQP25555.1): Na+/H+ exchanger. predicted role: transport
- forJ (AQP25556.1): MarR-family regulator. predicted role: regulatory
- forI (AQP25557.1): ACC biotin carboxylase. predicted role: biosynthetic, additional; domains Dala_Dala_lig_C
- forH (AQP25558.1): ACC carboxyl transferase. predicted role: biosynthetic, additional
- forG (AQP25559.1): sensor histidine kinase. predicted role: regulatory
- forF (AQP25560.1): luxR family response regulator. predicted role: regulatory
- forE (AQP25561.1): ACC biotin carboxy carrier protein
- forD (AQP25562.1): PKS cyclase/dehydratase. predicted role: biosynthetic, additional; domain order Polyketide_cyc
- forC (AQP25563.1): PKS ACP protein. predicted role: biosynthetic, additional; domain order ACP
- forB (AQP25564.1): KSB protein. predicted role: biosynthetic; domain order PKS_KS(Iterative-KS)
- forA (AQP25565.1): KSA protein. predicted role: biosynthetic; domain order PKS_KS(Iterative-KS)
- forR (AQP25566.1): cupin (cyclase/monooxygenase). predicted role: biosynthetic, additional; domains MannoseP_isomer
- forS (AQP25567.1): monooxygenase/cyclase
- forT (AQP25568.1): O-methyltransferase. predicted role: biosynthetic, additional
- forU (AQP25569.1): monooxygenase/cyclase
- forV (AQP25570.1): halogenase. predicted role: biosynthetic, additional; domains DAO, Trp_halogenase
- forW (AQP25571.1): O-methyltransferase. predicted role: biosynthetic, additional
- forX (AQP25572.1): monooxygenase. predicted role: biosynthetic, additional
- forY (AQP25573.1): oxidoreductase. predicted role: biosynthetic, additional
- forZ (AQP25574.1): marR family transcriptional regulator. predicted role: regulatory
- forAA (AQP25575.1): MFS family transporter. predicted role: transport
- forBB (AQP25576.1): LuxR family response regulator. predicted role: regulatory
- forCC (AQP25577.1): sensor histidine kinase. predicted role: regulatory
- orf6 (AQP25578.1): ABC transporter. predicted role: transport
- orf7 (AQP25579.1): ABC transporter permease
- orf8 (AQP25580.1): glutamate synthase
- orf9 (AQP25581.1): hypothetical protein
- orf10 (AQP25582.1): hypothetical protein
- orf11 (AQP25583.1): hypothetical protein
- orf12 (AQP25584.1): glutamate ABC transporter. predicted role: transport
- orf13 (AQP25585.1): ABC transporter substrate binding protein. predicted role: biosynthetic, additional
- orf14 (AQP25586.1): ABC transporter permease. predicted role: transport
- orf15 (AQP25587.1): ABC transporter permease. predicted role: transport

References: PMID 28507698, doi:10.1016/j.chembiol.2020.12.011

This cluster makes formicamycin A, formicamycin B, formicamycin C, formicamycin D and 12 more (MIBiG BGC0001590).

Compounds
- formicamycin A: class Cyclic polyketide, Polycyclic polyketide; SMILES CC1=CC(=CC(=C1C2=CC(=C(C3=C2C(=O)[C@@]4([C@H](C3)C(C5=C(C4=O)C(=CC(=C5)O)O)(C)C)O)Cl)OC)OC)OC; bioactivity: anti-Gram-positive at 5.0 micromolar; structure evidence: NMR [doi:10.1016/j.chembiol.2020.12.011]; database ids pubchem:146684581
- formicamycin B: class Cyclic polyketide, Polycyclic polyketide; SMILES CC1=C(C(=CC(=C1Cl)OC)O)C2=CC(=C(C3=C2C(=O)[C@@]4([C@H](C3)C(C5=C(C4=O)C(=CC(=C5)O)O)(C)C)O)Cl)OC; bioactivity: anti-Gram-positive at 10.0 micromolar; structure evidence: NMR [doi:10.1016/j.chembiol.2020.12.011]; database ids pubchem:146684582
- formicamycin C: class Cyclic polyketide, Polycyclic polyketide; SMILES CC1=CC(=CC(=C1C2=CC(=C(C3=C2C(=O)[C@@]4([C@H](C3)C(C5=C(C4=O)C(=CC(=C5Cl)O)O)(C)C)O)Cl)OC)OC)OC; bioactivity: anti-Gram-positive at 5.0 micromolar; structure evidence: NMR [doi:10.1016/j.chembiol.2020.12.011]; database ids pubchem:146684583
- formicamycin D: class Polycyclic polyketide; SMILES CC1=C(C(=CC(=C1Cl)OC)O)C2=CC(=C(C3=C2C(=O)[C@@]4([C@H](C3)C(C5=C(C4=O)C(=CC(=C5Cl)O)O)(C)C)O)Cl)OC; bioactivity: anti-Gram-positive at 10.0 micromolar; structure evidence: NMR [doi:10.1016/j.chembiol.2020.12.011]; database ids pubchem:146684584
- formicamycin E: class Polycyclic polyketide; SMILES CC1=C(C(=CC(=C1Cl)OC)OC)C2=CC(=C(C3=C2C(=O)[C@@]4([C@H](C3)C(C5=C(C4=O)C(=CC(=C5Cl)O)O)(C)C)O)Cl)OC; bioactivity: anti-Gram-positive at 10.0 micromolar; structure evidence: NMR [doi:10.1016/j.chembiol.2020.12.011]; database ids pubchem:146684585
- formicamycin F: class Cyclic polyketide, Polycyclic polyketide; SMILES CC1=C(C(=CC(=C1Cl)OC)OC)C2=CC(=C(C3=C2C(=O)[C@@]4([C@H](C3)C(C5=CC(=C(C(=C5C4=O)O)Cl)O)(C)C)O)Cl)OC; bioactivity: anti-Gram-positive at 2.5 micromolar; structure evidence: NMR [doi:10.1016/j.chembiol.2020.12.011]; database ids pubchem:146684586
- formicamycin G: class Polycyclic polyketide; SMILES CC1=CC(=CC(=C1C2=CC(=C(C3=C2C(=O)[C@@]4([C@H](C3)C(C5=C(C4=O)C(=C(C(=C5Cl)O)Cl)O)(C)C)O)Cl)OC)OC)OC; bioactivity: anti-Gram-positive at 5.0 micromolar; structure evidence: NMR [doi:10.1016/j.chembiol.2020.12.011]; database ids pubchem:146684587
- formicamycin H: class Cyclic polyketide; SMILES CC1=C(C(=CC(=C1Cl)OC)OC)C2=CC(=CC3=C2C(=O)[C@@]4([C@H](C3)C(C5=C(C4=O)C(=C(C(=C5Cl)O)Cl)O)(C)C)O)OC; bioactivity: anti-Gram-positive at 10.0 micromolar; structure evidence: NMR [doi:10.1016/j.chembiol.2020.12.011]; database ids pubchem:146684588
- formicamycin I: class Cyclic polyketide, Polycyclic polyketide; SMILES CC1=C(C(=CC(=C1Cl)OC)O)C2=CC(=C(C3=C2C(=O)[C@@]4([C@H](C3)C(C5=C(C4=O)C(=C(C(=C5Cl)O)Cl)O)(C)C)O)Cl)OC; bioactivity: anti-Gram-positive at 2.5 micromolar; structure evidence: NMR [doi:10.1016/j.chembiol.2020.12.011]; database ids pubchem:146684589
- formicamycin J: class Cyclic polyketide, Polycyclic polyketide; SMILES CC1=C(C(=CC(=C1Cl)OC)OC)C2=CC(=C(C3=C2C(=O)[C@@]4([C@H](C3)C(C5=C(C4=O)C(=C(C(=C5Cl)O)Cl)O)(C)C)O)Cl)OC; bioactivity: anti-Gram-positive at 0.625 micromolar; structure evidence: NMR [doi:10.1016/j.chembiol.2020.12.011]; Mass spectrometry [doi:10.1016/j.chembiol.2020.12.011]; database ids pubchem:146684590
- formicamycin K: class Cyclic polyketide, Polycyclic polyketide; SMILES CC1=CC(=CC(=C1C2=CC(=C(C3=C2C(=O)[C@@]4([C@H](C3)C(C5=C(C4=O)C(=C(C(=C5Br)O)Cl)O)(C)C)O)Cl)OC)OC)OC; bioactivity: anti-Gram-positive at 2.5 micromolar; structure evidence: NMR [doi:10.1016/j.chembiol.2020.12.011]; database ids pubchem:146684591
- formicamycin L: class Cyclic polyketide, Polycyclic polyketide; SMILES CC1=C(C(=CC(=C1Cl)OC)OC)C2=CC(=C(C3=C2C(=O)[C@@]4([C@H](C3)C(C5=C(C4=O)C(=C(C(=C5Br)O)Cl)O)(C)C)O)Cl)OC; bioactivity: anti-Gram-positive at 1.25 micromolar; structure evidence: NMR [doi:10.1016/j.chembiol.2020.12.011]; database ids pubchem:146684592
- formicamycin M: class Cyclic polyketide, Polycyclic polyketide; SMILES CC1=CC(=CC(=C1C2=CC(=C(C3=C2C(=O)[C@@]4([C@H](C3)C(C5=C(C4=O)C(=CC(=C5)O)O)(C)C)O)Br)OC)OC)OC; structure evidence: NMR [doi:10.1016/j.chembiol.2020.12.011]; database ids pubchem:146684593
- fasamycin C: class Cyclic polyketide, Polycyclic polyketide; SMILES c1(C)c[c@](OC)cc(c1-c1c2c(O)c3C(=O)c4c(O)cc(cc4C(C)(C)c3cc2cc(O)c1)O)O; bioactivity: anti-Gram-positive at 20.0 micromolar; structure evidence: NMR [doi:10.1016/j.chembiol.2020.12.011]; database ids pubchem:154709163
- fasamycin D: class Cyclic polyketide; SMILES c1(C)c[c@](OC)cc(c1-c1c2c(O)c3C(=O)c4c(O)cc(cc4C(C)(C)c3cc2c(Cl)c(O)c1)O)O; bioactivity: anti-Gram-positive at 10.0 micromolar; structure evidence: NMR [doi:10.1016/j.chembiol.2020.12.011]
- fasamycin E: class Cyclic polyketide, Polycyclic polyketide; SMILES c1(C)c(Cl)[c@](OC)cc(c1-c1c2c(O)c3C(=O)c4c(O)cc(cc4C(C)(C)c3cc2c(Cl)c(O)c1)O)O; bioactivity: anti-Gram-positive at 5.0 micromolar; structure evidence: NMR [doi:10.1016/j.chembiol.2020.12.011]; database ids pubchem:156019356